Amiodarone
Danio rerio, Comparative Toxicogenomics Database, MeSH D000638

Amiodarone affects the expression of mRNA:
- aacs, abca1a, abcb5, abcb6a, abcb9, abcc12, abcc2, abcc4, abhd4, acacb, acbd3, acbd7, acp6, acsf3, acsl1b, acsl6, acss2, adck2, adck5, adgrd2, adipor2, adpgk, adrb2b, afmid, afp4, agpat4, agpat5, agtrap, ak4, alas1, aldh9a1a.1, aldoca, amdhd2, angptl4, ank1a, ankrd1b, ano9a, aox5, ap3s2, apoa4b.3, arhgap29b, arhgef9a, asb13a.2, ascl1a, asic4b, aspa, atad5a, atf3, atf5b, atg4b, atosa, atp1a3a, atp2a2a, atp2a2b, atp5f1d, atp6v1ab, atp6v1b2a, atp8b2, avpr1ab, b3galnt2, b9d1, bach1b, bach1a, bbox1, bcl6b, bco2a, bicd2b, blf, bloc1s6, bmi1a, brf1a, BTBD2, bzw1b, c1ql3a, c1ql3b, ca4a, cacfd1, cad, camk1ga, camk2a, camkk1b, cavin4b, cax2, ccdc32, ccni2, ccs, cd36, cdc14b, cdc42se2, cdkn1ca, cdyl, cebp1, cebpd, cep20, cfap74, chrne, chst3a, ckmt2b, cldn7a, clul1, cmasa, cmbl, cox5aa, cox7a2a, cplane2, creg2, crfb15, crip1, crispld1a, crlf3, cspg5b, ctsbb, ctsl.1, ctu2, cubn, cuedc2, cyp1b1, cyp24a1, cyp26c1, cyp2aa11, cyp2aa12, cyp2aa3, cyp2ae1, cyp2k19, cyp2k20, cyp2k21, cyp4v2b, daam1b, dbnlb, dcun1d4, desi1a, dhdh.1, dhx32a, dipk1c, dis3, dmac2l, dpp3, dpysl4, dtx3, dusp22b, dvl2, e2f8, ebi3, eef1db, eef2kmt, ehbp1l1b, eif2b4, eif4e2, eif4ebp3l, elmod3 (PMID 25064622)
- elnb, elovl4b, eno3, epc2, epg5, ercc4, etfdh, ethe1, ets2, etv5b, exo5, ezh1, f13a1b, fabp1b.1, fabp4a, farsb, fastkd5, FAT1, fcf1, fkbp1ab, fkbp5, flcn, flot2b, flvcr2b, fntb, FOLR1, fosl2, fth1a, fxr2, g6pc3, g6pd, gadd45aa, gadd45ba, galns, gapdh, gata2a, gbp, gck, gclc, gclm, gdf11, gemin8, GFRA2, ggctb, ggps1, gins1, gja9b, glb1l, gls2a, gmds, gnat1, gpat3, gpc2, gpr107, gpr137c, gpr39, gpx1a, grb7, gsdmeb, gsr, gss, gsto1, gstp1.2, gstt1b, qtman, gtf2h3, gtpbp1, gtpbp2b, gtsf1, guca1d, h1-10, hebp2, hecw2a, hemk1, hexa, heyl, higd1a, hipk3a, hist2h2l, hivep1, hmgb1a, hmgcra, hps1, hpxa, hsd17b2, hspb3, hspb6, hspb9, htatip2, ical1, igfbp1a, igfbp1b, igfn1.3, inaa, itln3, itpk1a, itpr1a, jupb, kcnk15, kctd9a, keap1a, keap1b, kifc3, klf1, klf11a, klf9, klhl24b, klhl38b, knl1, krt17, l3mbtl3, lamtor2, ldah, ldlrap1a, lepr, lgals2b, lgals9l1, loxl1, lpar2b, lrrc30a, lrrc8db, lsp1a, lypd6, lyplal1, lztfl1, maff, mag, man2b2, maoa, mapk4, mat2b, mbpa, mbpb, mc5ra, mcl1a, mcl1b, mdp1, meox2a, mep1a.1, mep1a.2, mep1ba, slc75a1, mfsd11, mfsd12a, mfsd6b, mgaa, mhc1laa, mhc1zba, mif, mov10b.1 (PMID 25064622)
- mpz, ms4a17a.8, msh3, mt2, mtfr1, mthfs, mthfsd, mxra7, mybpc2a, mybpha, myl10, mylipb, naalad2, nampt1, napaa, nbn, ncana, ndufa7, nelfe, nes, nfe2l1a, nfil3-6, nfkbiab, nherf4a, ninj1, nme7, notum1b, npc1l1, npffr2a, nphp4, nprl3, npvf, nr1d1, nr1d2a, nr2e1, nrap, nrd1b, nsfb, ntsr1, nuak1a, nufip1, nupr1b, oat, oaz2b, odc1, oga, or64b4, osbpl7, osgn1, pabir2, pabpc1b, palld, pcgf5a, pck1, pcp4l1, pcyt1ab, pcyt1ba, pde6a, PDILT, pdk2a, pdk4, pdlim7, per1a, pex12, pfkfb3, pfkfb4b, pfkma, pfkmb, pgd, phf1, phf20a, phip, phka2, phkg1a, phkg1b, phlda2, phldb3, pi4k2b, pik3r3a, pip5k1bb, pir, zgc:112023, pld1b, plekhm1, plp1b, pnp4b, ppm1lb, ppm1na, ppp1r15b, ppp1r3db, prdx1, prelid3b, prkcsh, proser3, prps1b, prss16, prtga, ptger2a, pth1r, ptrh1, pvalb8, pyroxd2, rab30, rab31, rab43, rab4a, rad17, ralaa, ramp2, rap1gap2a, rasgef1ba, rbp2b, rbp3, rcan1a, rcor1, rdh12l, rereb, retreg1, rgs7bpb, rgs8, rhcgl1, rhno1, rho, rhobtb2b, rhol, riok3, rnaseh2a, rnf150b, rnf152, rnf183, robo4, rom1b, rrm2, rs1a, rspry1, rtca, rtcb, rtn2b, rtn4b, rtn4rl2a, rtn4rl2b, saga, sagb, saraf, scg2a, scg2b, scg5, sdad1, sdhda, selenom (PMID 25064622)
- sesn2, sfxn5b, shisa9a, sid4, six4a, slc12a3, slc13a2, slc16a6b, slc1a8b, slc1a9, slc22a2, slc22a7a, slc25a15b, slc25a38a, slc25a45, slc26a3.2, slc26a5, SLC27A3, slc2a11b, slc2a11l, slc2a15b, slc2a9l2, slc60a1b, slc6a18, slc6a19a.1, slc6a20, SLX1A, smyd2a, snapc5, snrnp25, sntg2, socs1a, socs2, soul5l, sox13, sox19b, spdl1, specc1lb, spon1a, sqstm1, srgn, ss18l2, st8sia2, stac3, stc1l, stk24a, stoml3a, sulf2a, sumf1, syk, synm, syt13, tcra-v54, tfr2, tifa, TLDC2, tlk2, tmeff1a, tmem108, tmem116, tmem231, tmem237b, tmem68, tmprss13a, tp53inp1, tpmt.2, traf5, trafd1, trib3, trim25l, trip6, trmt44, trpm4a, trpm6, trpv6, tsc22d3, tspan13b, tspan34a, tstd1, ttc23, tti1, ttl, ttll10, ttll11, tubb1, txlnbb, txna, txndc16, txnrd3, tyk2, ubc, ube2t, ucp1, ucp2, ugt2a4, ugt2b1, ugt5a1, ugt5a2, ulk2, vegfab, vgf, vipas39, vps41, wee1, wwc3, xgb, xirp2a, zbtb2a, zfand2a, zfand5a, zfand5b, znf217 (PMID 25064622)

Amiodarone results in increased expression of mRNA:
- aifm4, cyp19a1b, sqor (PMID 25064622)
- cyp2k18, gsr, gstt1b (PMID 28069987)
- cyp2k19, cyp3a65 (PMID 26946349)

Amiodarone results in decreased expression of mRNA:
- casp3a, cp, fabp10a, gc, tfa (PMID 26946349)
- pklr, tcap (PMID 25064622)

Amiodarone results in decreased phosphorylation of protein:
- egfra, gsk3ba (PMID 26650936)

Amiodarone results in increased expression of protein:
- cdh5 (PMID 26650936)

Amiodarone results in decreased expression of protein:
- snai1b (PMID 26650936)

Amiodarone affects the expression of protein:
- vcana (PMID 26650936)

Interactions in context:
- SNAI1B protein inhibits the reaction [Amiodarone results in increased expression of CDH5 protein] (PMID 26650936)
- Amiodarone inhibits the reaction [bisphenol A results in increased expression of GNRH3 mRNA] (PMID 26653335)
- Amiodarone inhibits the reaction [bisphenol A results in increased expression of KISS1R mRNA] (PMID 26653335)
- Amiodarone inhibits the reaction [bisphenol S results in increased expression of KISS1R mRNA] (PMID 26653335)
- Amiodarone inhibits the reaction [bisphenol A results in increased expression of LHB mRNA] (PMID 26653335)
- Amiodarone inhibits the reaction [bisphenol S results in increased expression of LHB mRNA] (PMID 26653335)
